Organism: Aliivibrio fischeri (strain MJ11) (Vibrio fischeri)

Member: o-succinylbenzoate synthase, gene menC (VFMJ11_1793), UniProt B5FFK8, EC 4.2.1.113
  (1R,6R)-6-hydroxy-2-succinyl-cyclohexa-2,4-diene-1-carboxylate = 2-succinylbenzoate + H2O [RHEA:10196]
  Cofactors: a divalent metal cation
  Function: Converts 2-succinyl-6-hydroxy-2,4-cyclohexadiene-1-carboxylate (SHCHC) to 2-succinylbenzoate (OSB).
  Evidence for the pathway: by sequence model

Pathway: menaquinone biosynthesis (quinol/quinone metabolism) in Aliivibrio fischeri (strain MJ11) (Vibrio fischeri).
